licodione 2'-O-methyltransferase
EC 2.1.1.65
Class: Transferases > Transferring one-carbon groups > Methyltransferases
Systematic name: S-adenosyl-L-methionine:licodione 2'-O-methyltransferase

Reaction
- S-adenosyl-L-methionine + licodione = S-adenosyl-L-homocysteine + 2'-O-methyllicodione

Reactions in KEGG
- S-Adenosyl-L-methionine + Licodione <=> S-Adenosyl-L-homocysteine + 2'-O-Methyllicodione (R03623)

Substrates
- S-adenosyl-L-methionine; licodione

Products
- S-adenosyl-L-homocysteine; 2'-O-methyllicodione

Comment
- As well as licodione [1-(2,4-dihydroxyphenyl)-3-(4-hydroxyphenyl)-1,3-propanedione], the 2''-hydroxy-derivative and isoliquiritigenin can act as acceptors, but more slowly.

History
- EC 2.1.1.65 created 1983

References
- Ayabe S-I et al. Biosynthesis of retrochalcone, echinatin: involvement of O-methyltransferase to licodione. Phytochemistry 19:2331-2336 (1980)
